# adenylosuccinate synthase
EC 6.3.4.4
Class: Ligases > Forming carbon-nitrogen bonds > Other carbon-nitrogen ligases
Systematic name: IMP:L-aspartate ligase (GDP-forming)
Also called: IMP---aspartate ligase; adenylosuccinate synthetase; succinoadenylic kinosynthetase; succino-AMP synthetase

[Reaction]
* GTP + IMP + L-aspartate = GDP + phosphate + N6-(1,2-dicarboxyethyl)-AMP

[Reactions in KEGG]
* GTP + IMP + L-Aspartate <=> GDP + Orthophosphate + N6-(1,2-Dicarboxyethyl)-AMP (R01135)

[Substrates]
* GTP; IMP; L-aspartate

[Products]
* GDP; phosphate; N6-(1,2-dicarboxyethyl)-AMP

[Pathways]
* Purine metabolism (map00230)
* Alanine, aspartate and glutamate metabolism (map00250)
* Metabolic pathways (map01100)

[Orthologs]
* adenylosuccinate synthase (purA, ADSS, K01939): human ADSS1, ADSS2; budding yeast ADE12; Arabidopsis ADSS; E. coli purA

[History]
* EC 6.3.4.4 created 1961

[References]
* DAVEY CL. Synthesis of adenylosuccinic acid in preparations of mammalian skeletal muscle. Nature 183:995-6 (1959) PMID:13644270
* LIEBERMAN I. Enzymatic synthesis of adenosine-5'-phosphate from inosine-5'-phosphate. J Biol Chem 223:327-39 (1956) PMID:13376602
* YEFIMOCHKINA EF and BRAUNSTEIN AE. The amination of inosinic acid to adenylic acid in muscle extracts. Arch Biochem Biophys 83:350-2 (1959) PMID:13662023
